# Colistimethate sodium (USP)
KEGG drug D02049
Also called: Colistin sodium methanesulfonate (JP18); Coly-Mycin M (TN); Methacolimycin (TN)

[Properties]
- Formula: C49H88N16O27S5R. 5Na

[Efficacy]
- Antibacterial, Cell membrane function inhibitor

[Targets]
- Lipopolysaccharide

[Class]
- Antibacterial
- DG01579  Polypeptide antibiotic

[Classification]
- Anatomical Therapeutic Chemical (ATC) classification > A ALIMENTARY TRACT AND METABOLISM > A07 ANTIDIARRHEALS, INTESTINAL ANTIINFLAMMATORY/ANTIINFECTIVE AGENTS > A07A INTESTINAL ANTIINFECTIVES > A07AA Antibiotics > A07AA10 Colistin
- Anatomical Therapeutic Chemical (ATC) classification > J ANTIINFECTIVES FOR SYSTEMIC USE > J01 ANTIBACTERIALS FOR SYSTEMIC USE > J01X OTHER ANTIBACTERIALS > J01XB Polymyxins > J01XB01 Colistin
- Therapeutic category of drugs in Japan > 6  Agents against pathologic organisms and parasites > 61  Antibiotics > 612  Acting mainly on gram-negative bacteria > 6125  Colistins
- Drug groups > Antibacterial > DG01579  Polypeptide antibiotic > DG00087  Colistin
- Antimicrobials > Antibacterials > Cell membrane function inhibitor > Polypeptide
- Drugs listed in the Japanese Pharmacopoeia > Chemicals
- New drug approvals in Europe [br08329.html] > European public assessment reports (EPAR) authorised medicine

[Comment]
- Colistin A component (R = 6-methyloctanoic acid)
- Colistin B component (R = 6-methylheptanoic acid)
- Polypeptide
- Same as: C13553
- Therapeutic category: 6125
- ATC code: A07AA10 J01XB01
- Chemical structure group: DG00087
- Product (DG00087): D02049<JP/US>
- Product (mixture): D04099<JP> D04106<JP>

[Cross-references]
- CAS: 8068-28-8
- PubChem: 7849111
- ChEBI: 34650
- NIKKAJI: J2.221.283D
